A compound

## Properties
- Formula: C20H38O2
- Exact mass: 310.2872
- Mol weight: 310.51

## Classification
- Lipids > FA  Fatty acyls > FA03 Eicosanoids > FA0301 Prostaglandins

The compound described above: Prostanoic acid
KEGG compound C02064

## Cross-references
- PubChem: 5152
- ChEBI: 8504
- LIPIDMAPS: LMFA03010000
- NIKKAJI: J227.995I
